Organism: Proteus mirabilis HI4320
Source: RegPrecise 3
Regulator type: RNA regulatory element
Size: 3 genes in 1 operons
Method: comparative genomics reconstruction; positions are relative to the first gene's start codon

Regulated operons:
Operon thrA-thrB-thrC
  Element: TATTACCACCACCAC... at -125 (score 62.3)
  thrA (PMI0001): Aspartokinase (EC 2.7.2.4) / Homoserine dehydrogenase (EC 1.1.1.3)
  thrB (PMI0002): Homoserine kinase (EC 2.7.1.39)
  thrC (PMI0003): Threonine synthase (EC 4.2.3.1)

Regulon: Thr_leader regulon
Biological process: Threonine biosynthesis
Regulator family: RF00506
Regulog: Thr_leader - Enterobacteriales
